Equation: (R)-vicianin + H2O = vicianose + mandelonitrile
Left side:
- (R)-vicianin: CHEBI:16358; formula C19H25NO10, charge 0; SMILES N#C[C@H](O[C@@H]1O[C@H](CO[C@H]2OC[C@H](O)[C@H](O)[C@H]2O)[C@@H](O)[C@H](O)[C@H]1O)c1ccccc1
- H2O [water]: CHEBI:15377; formula H2O, charge 0; SMILES O
Right side:
- vicianose: CHEBI:16177; formula C11H20O10, charge 0; SMILES OC1O[C@H](CO[C@@H]2OC[C@H](O)[C@H](O)[C@H]2O)[C@@H](O)[C@H](O)[C@H]1O
- mandelonitrile: CHEBI:16910; formula C8H7NO, charge 0; SMILES N#CC(O)c1ccccc1
Reaction SMILES (left to right): N#C[C@H](O[C@@H]1O[C@H](CO[C@H]2OC[C@H](O)[C@H](O)[C@H]2O)[C@@H](O)[C@H](O)[C@H]1O)C1=CC=CC=C1.[H]O[H]>>OC1O[C@H](CO[C@@H]2OC[C@H](O)[C@H](O)[C@H]2O)[C@@H](O)[C@H](O)[C@H]1O.N#CC(O)C1=CC=CC=C1
Status: approved, chemically balanced.

Enzymes curated in Swiss-Prot (1 proteins, 1 organisms):
- Vicia sativa subsp. nigra (Common vetch) (Vicia angustifolia): (A2SY66; experimental; PMID:17548373)

Literature: PMID:17548373, PMID:16665903

Enzyme classification: EC 3.2.1.119, vicianin beta-glucosidase
Gene Ontology function: GO:0050392 vicianin beta-glucosidase activity
Cross-references: MetaCyc VICIANIN-BETA-GLUCOSIDASE-RXN; KEGG R03642
Rhea entry RHEA:14041.
